MELK (maternal embryonic leucine zipper kinase)
Signalling relations curated in SPIKE. Organism: Homo sapiens.

- Upstream: E2F2 activates (+) MELK by transcription regulation. Generated from Curie catalysis cre1037 and reaction () [Calzone 2008, PMID 18319725]
- Upstream: E2F1 activates (+) MELK by transcription regulation. Generated from Curie catalysis cre962 and reaction () [Calzone 2008, PMID 18319725]
- Upstream: E2F3 activates (+) MELK by transcription regulation. Generated from Curie catalysis cre1071 and reaction (re1071) [Calzone 2008, PMID 18319725]
- Interacts with: BCL2L14 [PMID 17280616]; STK16 (Y2H) [PMID 17145710, 17353931]